Pathway: oxidative phosphorylation
Organism: Thermus thermophilus

Class: Energy metabolism

Member: Cytochrome c oxidase subunit 1, gene cbaA, UniProt Q56408, EC 7.1.1.9
  4 Fe(II)-[cytochrome c] + O2 + 8 H(+)(in) = 4 Fe(III)-[cytochrome c] + 2 H2O + 4 H(+)(out) [RHEA:11436]
  Cofactors: heme, Cu cation
  Location: Cell membrane; Multi-pass membrane protein
